Target: CYTH2
Organism: Homo sapiens
Identifier: Q99418
Protein name: Cytohesin-2

Regulation collected from pathway and interaction resources:
- PRKCA (Protein kinase C alpha type) inhibits CYTH2 [Adhesome, HPRD, HPRD-phos, NetworKIN, PhosphoNetworks, PhosphoPoint, PhosphoSite, SIGNOR, iPTMnet, phosphoELM; PMID 10531036, 17570479, 18042453, 20153292, 24083777, 24303080]
- EGFR (Epidermal growth factor receptor) activates CYTH2 [Lit-BM-17, Wang; PMID 20946980]
- PRKCB (Protein kinase C beta type) inhibits CYTH2 [HPRD, HPRD-phos, PhosphoPoint, PhosphoSite, SIGNOR, iPTMnet, phosphoELM; PMID 10531036]
- PRKCG (Protein kinase C gamma type) inhibits CYTH2 [HPRD, HPRD-phos, PhosphoPoint, PhosphoSite, SIGNOR, iPTMnet, phosphoELM; PMID 10531036]
- Signalling regulators without a cited paper, each activates CYTH2: ADRB2, EGF, GNA12, GNA13, GNB1, GNGT1 [Wang]
- Signalling regulators without a cited paper, each acts on CYTH2: AKT1 [PhosphoSite, iPTMnet]; PRKCD, PRKCE [HPRD, PhosphoSite, phosphoELM]
- Phosphorylation at Thr276 by AKT1 [PhosphoSite]
- Phosphorylation at Ser391 by PRKCA [HPRD, KEA; PMID 10531036]; PRKCB [HPRD, KEA; PMID 10531036]; PRKCG [HPRD, KEA; PMID 10531036]
- Phosphorylation at Ser392 by PRKCA [HPRD, KEA, PhosphoNetworks, PhosphoSite, SIGNOR, phosphoELM; PMID 10531036, 17570479]; PRKCB [HPRD, KEA, PhosphoSite, SIGNOR, phosphoELM; PMID 10531036]; PRKCG [HPRD, KEA, PhosphoSite, SIGNOR, phosphoELM; PMID 10531036]; PRKCD [HPRD, PhosphoSite, phosphoELM]; PRKCE [HPRD, PhosphoSite, phosphoELM]
- Binding partners, no direction known: ADORA2A [HPRD, IntAct, Lit-BM-17; PMID 16027149]; APC [SPIKE; PMID 20936779]; ARRB1 [HPRD, SPIKE, Wang; PMID 11533043, 16189514]; ARRB2 [HPRD, SPIKE, Wang; PMID 11533043, 16189514]; ATP6V0A2 [HINT, HPRD, SPIKE; PMID 16415858, 21307348, 17145710]; CCDC120 [HINT, HPRD, IntAct, SPIKE; PMID 33961781, 16189514, 25416956, 29892012, 32296183, 17145710]; CNKSR1 [HINT, IntAct; PMID 33961781, 32296183]; GRB2 [Adhesome, SPIKE; PMID 17474147]; INAVA [HINT, IntAct; PMID 29420262, 30355448, 33961781]; IPCEF1 [HINT, HPRD, IntAct, Lit-BM-17, Wang; PMID 12920129, 33961781, 32296183]; ITGB2 [Adhesome, HPRD, InnateDB; PMID 8706128]; TRIM23 [HPRD, SPIKE; PMID 10748148, 16189514]

Intercellular roles and location: adhesion, intracellular, plasma membrane, tight junction